4-(5-benzo(1,3)dioxol-5-yl-4-pyridin-2-yl-1H-imidazol-2-yl)benzamide (part 3 of 119)
Homo sapiens, Comparative Toxicogenomics Database, MeSH C459179

- [NOG protein co-treated with mercuric bromide co-treated with dorsomorphin co-treated with 4-(5-benzo(1,3)dioxol-5-yl-4-pyridin-2-yl-1H-imidazol-2-yl)benzamide] results in decreased expression of ADGRG2 mRNA (PMID 27188386)
- [NOG protein co-treated with p-Chloromercuribenzoic Acid co-treated with dorsomorphin co-treated with 4-(5-benzo(1,3)dioxol-5-yl-4-pyridin-2-yl-1H-imidazol-2-yl)benzamide] results in decreased expression of ADGRG2 mRNA (PMID 27188386)
- [NOG protein co-treated with Phenylmercuric Acetate co-treated with dorsomorphin co-treated with 4-(5-benzo(1,3)dioxol-5-yl-4-pyridin-2-yl-1H-imidazol-2-yl)benzamide] results in decreased expression of ADGRG2 mRNA (PMID 27188386)
- [NOG protein co-treated with entinostat co-treated with dorsomorphin co-treated with 4-(5-benzo(1,3)dioxol-5-yl-4-pyridin-2-yl-1H-imidazol-2-yl)benzamide] results in increased expression of ADGRG6 mRNA (PMID 27188386)
- [NOG protein co-treated with mercuric bromide co-treated with dorsomorphin co-treated with 4-(5-benzo(1,3)dioxol-5-yl-4-pyridin-2-yl-1H-imidazol-2-yl)benzamide] results in increased expression of ADGRG6 mRNA (PMID 27188386)
- [NOG protein co-treated with Panobinostat co-treated with dorsomorphin co-treated with 4-(5-benzo(1,3)dioxol-5-yl-4-pyridin-2-yl-1H-imidazol-2-yl)benzamide] results in increased expression of ADGRG6 mRNA (PMID 27188386)
- [NOG protein co-treated with Phenylmercuric Acetate co-treated with dorsomorphin co-treated with 4-(5-benzo(1,3)dioxol-5-yl-4-pyridin-2-yl-1H-imidazol-2-yl)benzamide] results in increased expression of ADGRG6 mRNA (PMID 27188386)
- [NOG protein co-treated with trichostatin A co-treated with dorsomorphin co-treated with 4-(5-benzo(1,3)dioxol-5-yl-4-pyridin-2-yl-1H-imidazol-2-yl)benzamide] results in increased expression of ADGRG6 mRNA (PMID 27188386)
- [NOG protein co-treated with Valproic Acid co-treated with dorsomorphin co-treated with 4-(5-benzo(1,3)dioxol-5-yl-4-pyridin-2-yl-1H-imidazol-2-yl)benzamide] results in increased expression of ADGRG6 mRNA (PMID 27188386)
- [NOG protein co-treated with Phenylmercuric Acetate co-treated with dorsomorphin co-treated with 4-(5-benzo(1,3)dioxol-5-yl-4-pyridin-2-yl-1H-imidazol-2-yl)benzamide] results in decreased expression of ADGRL1 mRNA (PMID 27188386)
- [NOG protein co-treated with Valproic Acid co-treated with dorsomorphin co-treated with 4-(5-benzo(1,3)dioxol-5-yl-4-pyridin-2-yl-1H-imidazol-2-yl)benzamide] results in increased expression of ADGRL2 mRNA (PMID 27188386)
- [NOG protein co-treated with belinostat co-treated with dorsomorphin co-treated with 4-(5-benzo(1,3)dioxol-5-yl-4-pyridin-2-yl-1H-imidazol-2-yl)benzamide] results in decreased expression of ADGRL3 mRNA (PMID 27188386)
- [NOG protein co-treated with entinostat co-treated with dorsomorphin co-treated with 4-(5-benzo(1,3)dioxol-5-yl-4-pyridin-2-yl-1H-imidazol-2-yl)benzamide] results in decreased expression of ADGRL3 mRNA (PMID 27188386)
- [NOG protein co-treated with Panobinostat co-treated with dorsomorphin co-treated with 4-(5-benzo(1,3)dioxol-5-yl-4-pyridin-2-yl-1H-imidazol-2-yl)benzamide] results in decreased expression of ADGRL3 mRNA (PMID 27188386)
- [NOG protein co-treated with trichostatin A co-treated with dorsomorphin co-treated with 4-(5-benzo(1,3)dioxol-5-yl-4-pyridin-2-yl-1H-imidazol-2-yl)benzamide] results in decreased expression of ADGRL3 mRNA (PMID 27188386)
- [NOG protein co-treated with Valproic Acid co-treated with dorsomorphin co-treated with 4-(5-benzo(1,3)dioxol-5-yl-4-pyridin-2-yl-1H-imidazol-2-yl)benzamide] results in decreased expression of ADGRL3 mRNA (PMID 27188386)
- [NOG protein co-treated with Vorinostat co-treated with dorsomorphin co-treated with 4-(5-benzo(1,3)dioxol-5-yl-4-pyridin-2-yl-1H-imidazol-2-yl)benzamide] results in decreased expression of ADGRL3 mRNA (PMID 27188386)
- [NOG protein co-treated with Phenylmercuric Acetate co-treated with dorsomorphin co-treated with 4-(5-benzo(1,3)dioxol-5-yl-4-pyridin-2-yl-1H-imidazol-2-yl)benzamide] results in increased expression of ADGRL4 mRNA (PMID 27188386)
- [NOG protein co-treated with Valproic Acid co-treated with dorsomorphin co-treated with 4-(5-benzo(1,3)dioxol-5-yl-4-pyridin-2-yl-1H-imidazol-2-yl)benzamide] results in increased expression of ADGRL4 mRNA (PMID 27188386)
- [NOG protein co-treated with methylmercuric chloride co-treated with dorsomorphin co-treated with 4-(5-benzo(1,3)dioxol-5-yl-4-pyridin-2-yl-1H-imidazol-2-yl)benzamide] results in decreased expression of ADGRV1 mRNA (PMID 27188386)
- [NOG protein co-treated with Panobinostat co-treated with dorsomorphin co-treated with 4-(5-benzo(1,3)dioxol-5-yl-4-pyridin-2-yl-1H-imidazol-2-yl)benzamide] results in decreased expression of ADGRV1 mRNA (PMID 27188386)
- [NOG protein co-treated with Phenylmercuric Acetate co-treated with dorsomorphin co-treated with 4-(5-benzo(1,3)dioxol-5-yl-4-pyridin-2-yl-1H-imidazol-2-yl)benzamide] results in decreased expression of ADGRV1 mRNA (PMID 27188386)
- [LDN 193189 co-treated with 4-(5-benzo(1,3)dioxol-5-yl-4-pyridin-2-yl-1H-imidazol-2-yl)benzamide co-treated with FGF2 protein] results in increased expression of ADH5 protein (PMID 37664457)
- [NOG protein co-treated with Phenylmercuric Acetate co-treated with dorsomorphin co-treated with 4-(5-benzo(1,3)dioxol-5-yl-4-pyridin-2-yl-1H-imidazol-2-yl)benzamide] results in increased expression of ADI1 mRNA (PMID 27188386)
- [NOG protein co-treated with Valproic Acid co-treated with dorsomorphin co-treated with 4-(5-benzo(1,3)dioxol-5-yl-4-pyridin-2-yl-1H-imidazol-2-yl)benzamide] results in increased expression of ADK mRNA (PMID 27188386)
- [NOG protein co-treated with mercuric bromide co-treated with dorsomorphin co-treated with 4-(5-benzo(1,3)dioxol-5-yl-4-pyridin-2-yl-1H-imidazol-2-yl)benzamide] results in increased expression of ADM mRNA (PMID 27188386)
- [NOG protein co-treated with Phenylmercuric Acetate co-treated with dorsomorphin co-treated with 4-(5-benzo(1,3)dioxol-5-yl-4-pyridin-2-yl-1H-imidazol-2-yl)benzamide] results in increased expression of ADM mRNA (PMID 27188386)
- [LDN 193189 co-treated with 4-(5-benzo(1,3)dioxol-5-yl-4-pyridin-2-yl-1H-imidazol-2-yl)benzamide co-treated with FGF2 protein] results in increased expression of ADNP protein (PMID 37664457)
- [NOG protein co-treated with Valproic Acid co-treated with dorsomorphin co-treated with 4-(5-benzo(1,3)dioxol-5-yl-4-pyridin-2-yl-1H-imidazol-2-yl)benzamide] results in decreased expression of ADNP mRNA (PMID 27188386)
- [NOG protein co-treated with Phenylmercuric Acetate co-treated with dorsomorphin co-treated with 4-(5-benzo(1,3)dioxol-5-yl-4-pyridin-2-yl-1H-imidazol-2-yl)benzamide] results in decreased expression of ADNP2 mRNA (PMID 27188386)
- [NOG protein co-treated with Phenylmercuric Acetate co-treated with dorsomorphin co-treated with 4-(5-benzo(1,3)dioxol-5-yl-4-pyridin-2-yl-1H-imidazol-2-yl)benzamide] results in decreased expression of ADORA1 mRNA (PMID 27188386)
- [NOG protein co-treated with Valproic Acid co-treated with dorsomorphin co-treated with 4-(5-benzo(1,3)dioxol-5-yl-4-pyridin-2-yl-1H-imidazol-2-yl)benzamide] results in decreased expression of ADORA1 mRNA (PMID 27188386)
- [NOG protein co-treated with entinostat co-treated with dorsomorphin co-treated with 4-(5-benzo(1,3)dioxol-5-yl-4-pyridin-2-yl-1H-imidazol-2-yl)benzamide] results in increased expression of ADORA2B mRNA (PMID 27188386)
- [NOG protein co-treated with Valproic Acid co-treated with dorsomorphin co-treated with 4-(5-benzo(1,3)dioxol-5-yl-4-pyridin-2-yl-1H-imidazol-2-yl)benzamide] results in increased expression of ADORA2B mRNA (PMID 27188386)
- [NOG protein co-treated with entinostat co-treated with dorsomorphin co-treated with 4-(5-benzo(1,3)dioxol-5-yl-4-pyridin-2-yl-1H-imidazol-2-yl)benzamide] results in increased expression of ADRA2A mRNA (PMID 27188386)
- [NOG protein co-treated with Panobinostat co-treated with dorsomorphin co-treated with 4-(5-benzo(1,3)dioxol-5-yl-4-pyridin-2-yl-1H-imidazol-2-yl)benzamide] results in increased expression of ADRA2A mRNA (PMID 27188386)
- [NOG protein co-treated with Phenylmercuric Acetate co-treated with dorsomorphin co-treated with 4-(5-benzo(1,3)dioxol-5-yl-4-pyridin-2-yl-1H-imidazol-2-yl)benzamide] results in increased expression of ADRA2A mRNA (PMID 27188386)
- [NOG protein co-treated with Phenylmercuric Acetate co-treated with dorsomorphin co-treated with 4-(5-benzo(1,3)dioxol-5-yl-4-pyridin-2-yl-1H-imidazol-2-yl)benzamide] results in increased expression of ADRB1 mRNA (PMID 27188386)
- [NOG protein co-treated with Valproic Acid co-treated with dorsomorphin co-treated with 4-(5-benzo(1,3)dioxol-5-yl-4-pyridin-2-yl-1H-imidazol-2-yl)benzamide] results in increased expression of ADRB2 mRNA (PMID 27188386)
- [LDN 193189 co-treated with 4-(5-benzo(1,3)dioxol-5-yl-4-pyridin-2-yl-1H-imidazol-2-yl)benzamide co-treated with FGF2 protein] results in decreased expression of ADRM1 protein (PMID 37664457)
- [LDN 193189 co-treated with 4-(5-benzo(1,3)dioxol-5-yl-4-pyridin-2-yl-1H-imidazol-2-yl)benzamide co-treated with FGF2 protein] results in decreased expression of ADSL protein (PMID 37664457)
- [NOG protein co-treated with Phenylmercuric Acetate co-treated with dorsomorphin co-treated with 4-(5-benzo(1,3)dioxol-5-yl-4-pyridin-2-yl-1H-imidazol-2-yl)benzamide] results in decreased expression of ADSS1 mRNA (PMID 27188386)
- [LDN 193189 co-treated with 4-(5-benzo(1,3)dioxol-5-yl-4-pyridin-2-yl-1H-imidazol-2-yl)benzamide co-treated with FGF2 protein] results in decreased expression of ADSS2 protein (PMID 37664457)
- [NOG protein co-treated with trichostatin A co-treated with dorsomorphin co-treated with 4-(5-benzo(1,3)dioxol-5-yl-4-pyridin-2-yl-1H-imidazol-2-yl)benzamide] results in decreased expression of ADSS2 mRNA (PMID 27188386)
- [NOG protein co-treated with Valproic Acid co-treated with dorsomorphin co-treated with 4-(5-benzo(1,3)dioxol-5-yl-4-pyridin-2-yl-1H-imidazol-2-yl)benzamide] results in decreased expression of ADSS2 mRNA (PMID 27188386)
- [NOG protein co-treated with Phenylmercuric Acetate co-treated with dorsomorphin co-treated with 4-(5-benzo(1,3)dioxol-5-yl-4-pyridin-2-yl-1H-imidazol-2-yl)benzamide] results in decreased expression of AEBP2 mRNA (PMID 27188386)
- [NOG protein co-treated with Phenylmercuric Acetate co-treated with dorsomorphin co-treated with 4-(5-benzo(1,3)dioxol-5-yl-4-pyridin-2-yl-1H-imidazol-2-yl)benzamide] results in increased expression of AFAP1 mRNA (PMID 27188386)
- [NOG protein co-treated with trichostatin A co-treated with dorsomorphin co-treated with 4-(5-benzo(1,3)dioxol-5-yl-4-pyridin-2-yl-1H-imidazol-2-yl)benzamide] results in increased expression of AFAP1 mRNA (PMID 27188386)
- [NOG protein co-treated with Valproic Acid co-treated with dorsomorphin co-treated with 4-(5-benzo(1,3)dioxol-5-yl-4-pyridin-2-yl-1H-imidazol-2-yl)benzamide] results in increased expression of AFAP1 mRNA (PMID 27188386)
- [NOG protein co-treated with Panobinostat co-treated with dorsomorphin co-treated with 4-(5-benzo(1,3)dioxol-5-yl-4-pyridin-2-yl-1H-imidazol-2-yl)benzamide] results in increased expression of AFAP1L1 mRNA (PMID 27188386)
- [NOG protein co-treated with Phenylmercuric Acetate co-treated with dorsomorphin co-treated with 4-(5-benzo(1,3)dioxol-5-yl-4-pyridin-2-yl-1H-imidazol-2-yl)benzamide] results in increased expression of AFAP1L1 mRNA (PMID 27188386)
- [NOG protein co-treated with Valproic Acid co-treated with dorsomorphin co-treated with 4-(5-benzo(1,3)dioxol-5-yl-4-pyridin-2-yl-1H-imidazol-2-yl)benzamide] results in increased expression of AFAP1L1 mRNA (PMID 27188386)
- [NOG protein co-treated with mercuric bromide co-treated with dorsomorphin co-treated with 4-(5-benzo(1,3)dioxol-5-yl-4-pyridin-2-yl-1H-imidazol-2-yl)benzamide] results in decreased expression of AFAP1L2 mRNA (PMID 27188386)
- [NOG protein co-treated with Valproic Acid co-treated with dorsomorphin co-treated with 4-(5-benzo(1,3)dioxol-5-yl-4-pyridin-2-yl-1H-imidazol-2-yl)benzamide] results in increased expression of AFAP1L2 mRNA (PMID 27188386)
- [NOG protein co-treated with entinostat co-treated with dorsomorphin co-treated with 4-(5-benzo(1,3)dioxol-5-yl-4-pyridin-2-yl-1H-imidazol-2-yl)benzamide] results in decreased expression of AFDN mRNA (PMID 27188386)
- [NOG protein co-treated with trichostatin A co-treated with dorsomorphin co-treated with 4-(5-benzo(1,3)dioxol-5-yl-4-pyridin-2-yl-1H-imidazol-2-yl)benzamide] results in decreased expression of AFDN mRNA (PMID 27188386)
- [NOG protein co-treated with entinostat co-treated with dorsomorphin co-treated with 4-(5-benzo(1,3)dioxol-5-yl-4-pyridin-2-yl-1H-imidazol-2-yl)benzamide] results in decreased expression of AFDN-DT mRNA (PMID 27188386)
- [NOG protein co-treated with mercuric bromide co-treated with dorsomorphin co-treated with 4-(5-benzo(1,3)dioxol-5-yl-4-pyridin-2-yl-1H-imidazol-2-yl)benzamide] results in decreased expression of AFDN-DT mRNA (PMID 27188386)
- [NOG protein co-treated with Panobinostat co-treated with dorsomorphin co-treated with 4-(5-benzo(1,3)dioxol-5-yl-4-pyridin-2-yl-1H-imidazol-2-yl)benzamide] results in decreased expression of AFDN-DT mRNA (PMID 27188386)
- [NOG protein co-treated with p-Chloromercuribenzoic Acid co-treated with dorsomorphin co-treated with 4-(5-benzo(1,3)dioxol-5-yl-4-pyridin-2-yl-1H-imidazol-2-yl)benzamide] results in decreased expression of AFDN-DT mRNA (PMID 27188386)
- [NOG protein co-treated with Phenylmercuric Acetate co-treated with dorsomorphin co-treated with 4-(5-benzo(1,3)dioxol-5-yl-4-pyridin-2-yl-1H-imidazol-2-yl)benzamide] results in decreased expression of AFDN-DT mRNA (PMID 27188386)
- [NOG protein co-treated with trichostatin A co-treated with dorsomorphin co-treated with 4-(5-benzo(1,3)dioxol-5-yl-4-pyridin-2-yl-1H-imidazol-2-yl)benzamide] results in decreased expression of AFDN-DT mRNA (PMID 27188386)
- [NOG protein co-treated with Valproic Acid co-treated with dorsomorphin co-treated with 4-(5-benzo(1,3)dioxol-5-yl-4-pyridin-2-yl-1H-imidazol-2-yl)benzamide] results in decreased expression of AFDN-DT mRNA (PMID 27188386)
- [NOG protein co-treated with Valproic Acid co-treated with dorsomorphin co-treated with 4-(5-benzo(1,3)dioxol-5-yl-4-pyridin-2-yl-1H-imidazol-2-yl)benzamide] results in increased expression of AFF2 mRNA (PMID 27188386)
- [NOG protein co-treated with Phenylmercuric Acetate co-treated with dorsomorphin co-treated with 4-(5-benzo(1,3)dioxol-5-yl-4-pyridin-2-yl-1H-imidazol-2-yl)benzamide] results in increased expression of AFF3 mRNA (PMID 27188386)
- [NOG protein co-treated with Valproic Acid co-treated with dorsomorphin co-treated with 4-(5-benzo(1,3)dioxol-5-yl-4-pyridin-2-yl-1H-imidazol-2-yl)benzamide] results in increased expression of AFF3 mRNA (PMID 27188386)
- [NOG protein co-treated with Phenylmercuric Acetate co-treated with dorsomorphin co-treated with 4-(5-benzo(1,3)dioxol-5-yl-4-pyridin-2-yl-1H-imidazol-2-yl)benzamide] results in increased expression of AFF4 mRNA (PMID 27188386)
- [NOG protein co-treated with trichostatin A co-treated with dorsomorphin co-treated with 4-(5-benzo(1,3)dioxol-5-yl-4-pyridin-2-yl-1H-imidazol-2-yl)benzamide] results in increased expression of AFF4 mRNA (PMID 27188386)
- [LDN 193189 co-treated with 4-(5-benzo(1,3)dioxol-5-yl-4-pyridin-2-yl-1H-imidazol-2-yl)benzamide co-treated with FGF2 protein] results in decreased expression of AFG3L2 protein (PMID 37664457)
- [LDN 193189 co-treated with 4-(5-benzo(1,3)dioxol-5-yl-4-pyridin-2-yl-1H-imidazol-2-yl)benzamide co-treated with EGF protein co-treated with FGF2 protein] results in decreased expression of AFP mRNA (PMID 34480604)
- [NOG protein co-treated with mercuric bromide co-treated with dorsomorphin co-treated with 4-(5-benzo(1,3)dioxol-5-yl-4-pyridin-2-yl-1H-imidazol-2-yl)benzamide] results in increased expression of AFP mRNA (PMID 27188386)
- [NOG protein co-treated with Phenylmercuric Acetate co-treated with dorsomorphin co-treated with 4-(5-benzo(1,3)dioxol-5-yl-4-pyridin-2-yl-1H-imidazol-2-yl)benzamide] results in increased expression of AFP mRNA (PMID 27188386)
- [NOG protein co-treated with methylmercuric chloride co-treated with dorsomorphin co-treated with 4-(5-benzo(1,3)dioxol-5-yl-4-pyridin-2-yl-1H-imidazol-2-yl)benzamide] results in increased expression of AGAP1 mRNA (PMID 27188386)
- [NOG protein co-treated with methylmercuric chloride co-treated with dorsomorphin co-treated with 4-(5-benzo(1,3)dioxol-5-yl-4-pyridin-2-yl-1H-imidazol-2-yl)benzamide] results in decreased expression of AGBL1 mRNA (PMID 27188386)
- [NOG protein co-treated with trichostatin A co-treated with dorsomorphin co-treated with 4-(5-benzo(1,3)dioxol-5-yl-4-pyridin-2-yl-1H-imidazol-2-yl)benzamide] results in decreased expression of AGBL1 mRNA (PMID 27188386)
- [NOG protein co-treated with Valproic Acid co-treated with dorsomorphin co-treated with 4-(5-benzo(1,3)dioxol-5-yl-4-pyridin-2-yl-1H-imidazol-2-yl)benzamide] results in decreased expression of AGBL1 mRNA (PMID 27188386)
- [NOG protein co-treated with Vorinostat co-treated with dorsomorphin co-treated with 4-(5-benzo(1,3)dioxol-5-yl-4-pyridin-2-yl-1H-imidazol-2-yl)benzamide] results in decreased expression of AGBL1 mRNA (PMID 27188386)
- [NOG protein co-treated with Phenylmercuric Acetate co-treated with dorsomorphin co-treated with 4-(5-benzo(1,3)dioxol-5-yl-4-pyridin-2-yl-1H-imidazol-2-yl)benzamide] results in decreased expression of AGBL2 mRNA (PMID 27188386)
- [NOG protein co-treated with trichostatin A co-treated with dorsomorphin co-treated with 4-(5-benzo(1,3)dioxol-5-yl-4-pyridin-2-yl-1H-imidazol-2-yl)benzamide] results in decreased expression of AGBL2 mRNA (PMID 27188386)
- [NOG protein co-treated with Valproic Acid co-treated with dorsomorphin co-treated with 4-(5-benzo(1,3)dioxol-5-yl-4-pyridin-2-yl-1H-imidazol-2-yl)benzamide] results in decreased expression of AGBL2 mRNA (PMID 27188386)
- [NOG protein co-treated with trichostatin A co-treated with dorsomorphin co-treated with 4-(5-benzo(1,3)dioxol-5-yl-4-pyridin-2-yl-1H-imidazol-2-yl)benzamide] results in decreased expression of AGBL3 mRNA (PMID 27188386)
- [NOG protein co-treated with Valproic Acid co-treated with dorsomorphin co-treated with 4-(5-benzo(1,3)dioxol-5-yl-4-pyridin-2-yl-1H-imidazol-2-yl)benzamide] results in decreased expression of AGBL3 mRNA (PMID 27188386)
- [NOG protein co-treated with Phenylmercuric Acetate co-treated with dorsomorphin co-treated with 4-(5-benzo(1,3)dioxol-5-yl-4-pyridin-2-yl-1H-imidazol-2-yl)benzamide] results in increased expression of AGBL5 mRNA (PMID 27188386)
- [LDN 193189 co-treated with 4-(5-benzo(1,3)dioxol-5-yl-4-pyridin-2-yl-1H-imidazol-2-yl)benzamide co-treated with FGF2 protein] results in increased expression of AGK protein (PMID 37664457)
- [LDN 193189 co-treated with 4-(5-benzo(1,3)dioxol-5-yl-4-pyridin-2-yl-1H-imidazol-2-yl)benzamide co-treated with FGF2 protein] results in increased expression of AGO1 protein (PMID 37664457)
- [NOG protein co-treated with methylmercuric chloride co-treated with dorsomorphin co-treated with 4-(5-benzo(1,3)dioxol-5-yl-4-pyridin-2-yl-1H-imidazol-2-yl)benzamide] results in increased expression of AGO2 mRNA (PMID 27188386)
- [NOG protein co-treated with entinostat co-treated with dorsomorphin co-treated with 4-(5-benzo(1,3)dioxol-5-yl-4-pyridin-2-yl-1H-imidazol-2-yl)benzamide] results in decreased expression of AGO4 mRNA (PMID 27188386)
- [NOG protein co-treated with Phenylmercuric Acetate co-treated with dorsomorphin co-treated with 4-(5-benzo(1,3)dioxol-5-yl-4-pyridin-2-yl-1H-imidazol-2-yl)benzamide] results in decreased expression of AGO4 mRNA (PMID 27188386)
- [NOG protein co-treated with Valproic Acid co-treated with dorsomorphin co-treated with 4-(5-benzo(1,3)dioxol-5-yl-4-pyridin-2-yl-1H-imidazol-2-yl)benzamide] results in decreased expression of AGO4 mRNA (PMID 27188386)
- [NOG protein co-treated with entinostat co-treated with dorsomorphin co-treated with 4-(5-benzo(1,3)dioxol-5-yl-4-pyridin-2-yl-1H-imidazol-2-yl)benzamide] results in increased expression of AGPAT2 mRNA (PMID 27188386)
- [NOG protein co-treated with Phenylmercuric Acetate co-treated with dorsomorphin co-treated with 4-(5-benzo(1,3)dioxol-5-yl-4-pyridin-2-yl-1H-imidazol-2-yl)benzamide] results in increased expression of AGPAT3 mRNA (PMID 27188386)
- [NOG protein co-treated with trichostatin A co-treated with dorsomorphin co-treated with 4-(5-benzo(1,3)dioxol-5-yl-4-pyridin-2-yl-1H-imidazol-2-yl)benzamide] results in increased expression of AGPAT3 mRNA (PMID 27188386)
- [LDN 193189 co-treated with 4-(5-benzo(1,3)dioxol-5-yl-4-pyridin-2-yl-1H-imidazol-2-yl)benzamide co-treated with FGF2 protein] results in increased expression of AGRN protein (PMID 37664457)
- [LDN 193189 co-treated with 4-(5-benzo(1,3)dioxol-5-yl-4-pyridin-2-yl-1H-imidazol-2-yl)benzamide co-treated with FGF2 protein] results in decreased expression of AHCY protein (PMID 37664457)
- [LDN 193189 co-treated with 4-(5-benzo(1,3)dioxol-5-yl-4-pyridin-2-yl-1H-imidazol-2-yl)benzamide co-treated with FGF2 protein] results in increased expression of AHCYL2 protein (PMID 37664457)
- [NOG protein co-treated with entinostat co-treated with dorsomorphin co-treated with 4-(5-benzo(1,3)dioxol-5-yl-4-pyridin-2-yl-1H-imidazol-2-yl)benzamide] results in decreased expression of AHI1 mRNA (PMID 27188386)
- [NOG protein co-treated with Valproic Acid co-treated with dorsomorphin co-treated with 4-(5-benzo(1,3)dioxol-5-yl-4-pyridin-2-yl-1H-imidazol-2-yl)benzamide] results in decreased expression of AHI1 mRNA (PMID 27188386)
- [NOG protein co-treated with Panobinostat co-treated with dorsomorphin co-treated with 4-(5-benzo(1,3)dioxol-5-yl-4-pyridin-2-yl-1H-imidazol-2-yl)benzamide] results in increased expression of AHNAK mRNA (PMID 27188386)
- [NOG protein co-treated with Phenylmercuric Acetate co-treated with dorsomorphin co-treated with 4-(5-benzo(1,3)dioxol-5-yl-4-pyridin-2-yl-1H-imidazol-2-yl)benzamide] results in increased expression of AHNAK mRNA (PMID 27188386)
- [NOG protein co-treated with trichostatin A co-treated with dorsomorphin co-treated with 4-(5-benzo(1,3)dioxol-5-yl-4-pyridin-2-yl-1H-imidazol-2-yl)benzamide] results in increased expression of AHNAK mRNA (PMID 27188386)
- [LDN 193189 co-treated with 4-(5-benzo(1,3)dioxol-5-yl-4-pyridin-2-yl-1H-imidazol-2-yl)benzamide co-treated with FGF2 protein] results in decreased expression of AHNAK2 protein (PMID 37664457)
- [NOG protein co-treated with entinostat co-treated with dorsomorphin co-treated with 4-(5-benzo(1,3)dioxol-5-yl-4-pyridin-2-yl-1H-imidazol-2-yl)benzamide] results in increased expression of AHNAK2 mRNA (PMID 27188386)
- [NOG protein co-treated with Phenylmercuric Acetate co-treated with dorsomorphin co-treated with 4-(5-benzo(1,3)dioxol-5-yl-4-pyridin-2-yl-1H-imidazol-2-yl)benzamide] results in increased expression of AHNAK2 mRNA (PMID 27188386)
- [NOG protein co-treated with Valproic Acid co-treated with dorsomorphin co-treated with 4-(5-benzo(1,3)dioxol-5-yl-4-pyridin-2-yl-1H-imidazol-2-yl)benzamide] results in increased expression of AHNAK2 mRNA (PMID 27188386)
- 4-(5-benzo(1,3)dioxol-5-yl-4-pyridin-2-yl-1H-imidazol-2-yl)benzamide inhibits the reaction [Hexachlorobenzene results in decreased expression of AHR mRNA] (PMID 27519288)
- [NOG protein co-treated with Valproic Acid co-treated with dorsomorphin co-treated with 4-(5-benzo(1,3)dioxol-5-yl-4-pyridin-2-yl-1H-imidazol-2-yl)benzamide] results in increased expression of AHR mRNA (PMID 27188386)
- [LDN 193189 co-treated with 4-(5-benzo(1,3)dioxol-5-yl-4-pyridin-2-yl-1H-imidazol-2-yl)benzamide co-treated with FGF2 protein] results in decreased expression of AHSA1 protein (PMID 37664457)
- [NOG protein co-treated with trichostatin A co-treated with dorsomorphin co-treated with 4-(5-benzo(1,3)dioxol-5-yl-4-pyridin-2-yl-1H-imidazol-2-yl)benzamide] results in decreased expression of AHSA2P mRNA (PMID 27188386)
- [NOG protein co-treated with Valproic Acid co-treated with dorsomorphin co-treated with 4-(5-benzo(1,3)dioxol-5-yl-4-pyridin-2-yl-1H-imidazol-2-yl)benzamide] results in decreased expression of AHSA2P mRNA (PMID 27188386)
- [LDN 193189 co-treated with 4-(5-benzo(1,3)dioxol-5-yl-4-pyridin-2-yl-1H-imidazol-2-yl)benzamide co-treated with FGF2 protein] results in increased expression of AIDA protein (PMID 37664457)
- [LDN 193189 co-treated with 4-(5-benzo(1,3)dioxol-5-yl-4-pyridin-2-yl-1H-imidazol-2-yl)benzamide co-treated with FGF2 protein] results in decreased expression of AIF1L protein (PMID 37664457)
- [NOG protein co-treated with Valproic Acid co-treated with dorsomorphin co-treated with 4-(5-benzo(1,3)dioxol-5-yl-4-pyridin-2-yl-1H-imidazol-2-yl)benzamide] results in increased expression of AIF1L mRNA (PMID 27188386)
- [NOG protein co-treated with Phenylmercuric Acetate co-treated with dorsomorphin co-treated with 4-(5-benzo(1,3)dioxol-5-yl-4-pyridin-2-yl-1H-imidazol-2-yl)benzamide] results in increased expression of AIFM2 mRNA (PMID 27188386)
- [NOG protein co-treated with Valproic Acid co-treated with dorsomorphin co-treated with 4-(5-benzo(1,3)dioxol-5-yl-4-pyridin-2-yl-1H-imidazol-2-yl)benzamide] results in decreased expression of AIFM3 mRNA (PMID 27188386)
- [NOG protein co-treated with Phenylmercuric Acetate co-treated with dorsomorphin co-treated with 4-(5-benzo(1,3)dioxol-5-yl-4-pyridin-2-yl-1H-imidazol-2-yl)benzamide] results in increased expression of AIG1 mRNA (PMID 27188386)
- [NOG protein co-treated with trichostatin A co-treated with dorsomorphin co-treated with 4-(5-benzo(1,3)dioxol-5-yl-4-pyridin-2-yl-1H-imidazol-2-yl)benzamide] results in decreased expression of AIG1 mRNA (PMID 27188386)
- [NOG protein co-treated with Valproic Acid co-treated with dorsomorphin co-treated with 4-(5-benzo(1,3)dioxol-5-yl-4-pyridin-2-yl-1H-imidazol-2-yl)benzamide] results in decreased expression of AIG1 mRNA (PMID 27188386)
- [NOG protein co-treated with Valproic Acid co-treated with dorsomorphin co-treated with 4-(5-benzo(1,3)dioxol-5-yl-4-pyridin-2-yl-1H-imidazol-2-yl)benzamide] results in increased expression of AIG1 mRNA (PMID 27188386)
- [NOG protein co-treated with Valproic Acid co-treated with dorsomorphin co-treated with 4-(5-benzo(1,3)dioxol-5-yl-4-pyridin-2-yl-1H-imidazol-2-yl)benzamide] results in decreased expression of AIMP1 mRNA (PMID 27188386)
- [LDN 193189 co-treated with 4-(5-benzo(1,3)dioxol-5-yl-4-pyridin-2-yl-1H-imidazol-2-yl)benzamide co-treated with FGF2 protein] results in decreased expression of AIMP2 protein (PMID 37664457)
- [NOG protein co-treated with entinostat co-treated with dorsomorphin co-treated with 4-(5-benzo(1,3)dioxol-5-yl-4-pyridin-2-yl-1H-imidazol-2-yl)benzamide] results in increased expression of AJAP1 mRNA (PMID 27188386)
- [NOG protein co-treated with mercuric bromide co-treated with dorsomorphin co-treated with 4-(5-benzo(1,3)dioxol-5-yl-4-pyridin-2-yl-1H-imidazol-2-yl)benzamide] results in increased expression of AJAP1 mRNA (PMID 27188386)
- [NOG protein co-treated with Panobinostat co-treated with dorsomorphin co-treated with 4-(5-benzo(1,3)dioxol-5-yl-4-pyridin-2-yl-1H-imidazol-2-yl)benzamide] results in increased expression of AJAP1 mRNA (PMID 27188386)
- [NOG protein co-treated with p-Chloromercuribenzoic Acid co-treated with dorsomorphin co-treated with 4-(5-benzo(1,3)dioxol-5-yl-4-pyridin-2-yl-1H-imidazol-2-yl)benzamide] results in increased expression of AJAP1 mRNA (PMID 27188386)
- [NOG protein co-treated with Phenylmercuric Acetate co-treated with dorsomorphin co-treated with 4-(5-benzo(1,3)dioxol-5-yl-4-pyridin-2-yl-1H-imidazol-2-yl)benzamide] results in increased expression of AJAP1 mRNA (PMID 27188386)
- [NOG protein co-treated with Valproic Acid co-treated with dorsomorphin co-treated with 4-(5-benzo(1,3)dioxol-5-yl-4-pyridin-2-yl-1H-imidazol-2-yl)benzamide] results in increased expression of AJAP1 mRNA (PMID 27188386)
- [NOG protein co-treated with Vorinostat co-treated with dorsomorphin co-treated with 4-(5-benzo(1,3)dioxol-5-yl-4-pyridin-2-yl-1H-imidazol-2-yl)benzamide] results in increased expression of AJAP1 mRNA (PMID 27188386)
- [NOG protein co-treated with entinostat co-treated with dorsomorphin co-treated with 4-(5-benzo(1,3)dioxol-5-yl-4-pyridin-2-yl-1H-imidazol-2-yl)benzamide] results in decreased expression of AJUBA mRNA (PMID 27188386)
- [NOG protein co-treated with trichostatin A co-treated with dorsomorphin co-treated with 4-(5-benzo(1,3)dioxol-5-yl-4-pyridin-2-yl-1H-imidazol-2-yl)benzamide] results in decreased expression of AJUBA mRNA (PMID 27188386)
- [NOG protein co-treated with Valproic Acid co-treated with dorsomorphin co-treated with 4-(5-benzo(1,3)dioxol-5-yl-4-pyridin-2-yl-1H-imidazol-2-yl)benzamide] results in decreased expression of AJUBA mRNA (PMID 27188386)
- [NOG protein co-treated with trichostatin A co-treated with dorsomorphin co-treated with 4-(5-benzo(1,3)dioxol-5-yl-4-pyridin-2-yl-1H-imidazol-2-yl)benzamide] results in increased expression of AK2 mRNA (PMID 27188386)
- [NOG protein co-treated with Valproic Acid co-treated with dorsomorphin co-treated with 4-(5-benzo(1,3)dioxol-5-yl-4-pyridin-2-yl-1H-imidazol-2-yl)benzamide] results in increased expression of AK2 mRNA (PMID 27188386)
- [LDN 193189 co-treated with 4-(5-benzo(1,3)dioxol-5-yl-4-pyridin-2-yl-1H-imidazol-2-yl)benzamide co-treated with FGF2 protein] results in increased expression of AK3 protein (PMID 37664457)
- [NOG protein co-treated with Phenylmercuric Acetate co-treated with dorsomorphin co-treated with 4-(5-benzo(1,3)dioxol-5-yl-4-pyridin-2-yl-1H-imidazol-2-yl)benzamide] results in increased expression of AK3 mRNA (PMID 27188386)
- [LDN 193189 co-treated with 4-(5-benzo(1,3)dioxol-5-yl-4-pyridin-2-yl-1H-imidazol-2-yl)benzamide co-treated with FGF2 protein] results in decreased expression of AK4 protein (PMID 37664457)
- [NOG protein co-treated with entinostat co-treated with dorsomorphin co-treated with 4-(5-benzo(1,3)dioxol-5-yl-4-pyridin-2-yl-1H-imidazol-2-yl)benzamide] results in increased expression of AK4 mRNA (PMID 27188386)
